EC 3.6.5.3: protein-synthesizing GTPase (BRENDA) (part 6 of 6)
Reaction: GTP + H2O = GDP + phosphate

Murakami, R.; Miyoshi, T.; Uchiumi, T.; Ito, K. Crystal structure of translation initiation factor 5B from the crenarchaeon Aeropyrum pernix (2016), Proteins, 84, 712-717 .
Organisms: Aeropyrum pernix, Aeropyrum pernix ATCC 700893, Aeropyrum pernix DSM 11879, Aeropyrum pernix JCM 9820, Aeropyrum pernix NBRC 100138
Natural substrates and products: GTP + H2O -> GDP + phosphate [Aeropyrum pernix, Aeropyrum pernix ATCC 700893, Aeropyrum pernix DSM 11879, Aeropyrum pernix JCM 9820, Aeropyrum pernix NBRC 100138]
Metals and ions: Mg2+ (required) [Aeropyrum pernix]
Function: evolution (different relationships between IF5B and IF1A exist in archaea and eukaryotes, overview) [Aeropyrum pernix]; archeal enzyme structure analysis with bound GDP, archaea-specific region of IF5B (helix alpha15) binds and occludes the groove of domain IV, comparison with eukaryotic IF5B enzymes, in which IF5B directly interacts via a groove in its domain IV with initiation factor 1A (IF1A). Archaeal IF5B cannot access IF1A in the same manner as eukaryotic IF5B. Structural comparison of crenarchaeal and euryarchaeal aIF5Bs with crenarchaeal and euryarchaeal, detailed overview [Aeropyrum pernix]; physiological function (initiation factor 5B (IF5B) is a universally conserved translational GTPase that catalyzes ribosomal subunit joining) [Aeropyrum pernix]
Crystal structure: purified recombinant C-terminally His6-tagged enzyme bound to GDP, 10 mg/ml protein and 1.42 mM GDP in buffer C are heated at 70°C for 10 min prior crystallization, sitting drop vapor diffusion method, mixing of 10 mg/ml protein in 10 mM HEPES-KOH, pH 7.6, 100 mM KCl, 10 mM MgCl2, 1.42 GDP, and 7 mM 2-mercaptoethanol with reservoir solution containing 0.1 M Tris-HCl, pH 7.5, 20% w/v PEG 3000, and 0.2 M calcium acetate, at 20°C, 1 week, X-ray diffraction structure determination and analysis at 1.90 A resolution, molecular replacement using the structure of Methanothermobacter thermautotrophicus aIF5B complexed with GDP (PDB ID 1G7S) as the search model [Aeropyrum pernix]
Cloning: recombinant expression of C-terminally His6-tagged enzyme in Escherichia coli strain Rosetta(DE3) [Aeropyrum pernix]
Purification: recombinant C-terminally His6-tagged enzyme from Escherichia coli strain Rosetta(DE3) by heat treatment at 80°C for 20 min, nickel affinity chromatography, dialysis, cation exchange chromatography, followed gel filtration, dialysis, and ultrafiltration [Aeropyrum pernix]
Names used: aIF5B [Aeropyrum pernix]; IF5B [Aeropyrum pernix]; infB [Aeropyrum pernix]; initiation factor 5B [Aeropyrum pernix]; translation initiation factor 5B [Aeropyrum pernix]; translational GTPase [Aeropyrum pernix]

Li, W.; Liu, Z.; Koripella, R.K.; Langlois, R.; Sanyal, S.; Frank, J. Activation of GTP hydrolysis in mRNA-tRNA translocation by elongation factor G (2015), Sci. Adv., 1, e1500169 .
Organisms: Escherichia coli
Protein: fusA (P0A6M8)
Natural substrates and products: GTP + H2O -> GDP + phosphate
Substrates and products: contacts between EF-G, protein S12, and helices 43 and 44 of 23S ribosomal RNA. Escherichia coli strain MRE600 70S ribosomes are used as substrates
Metals and ions: Mg2+ (required)
Activators (+): conserved residue His91 plays a direct role in the switch II loop of EF-G in GTPase activation
KM: single-turnover GTP hydrolysis kinetics by mixing 70S ribosomes and [3H]GTP with EF-G
kcat: 2-8 s-1 for GTP (recombinant enzyme EF-G mutant H91A, pH 7.5, 37°C); 202 s-1 for GTP (wild-type enzyme EF-G, pH 7.5, 37°C)
Function: malfunction (EF-G mutant H91A hydrolyzes GTP at a substantially slower rate compared to wild-type EF-G); cryogenic electron microscopy (cryo-EM) at near-atomic resolution at 4.0-5.7 A resolution is used to investigate two complexes formed by EF-G H91A in its GTP-bound state with the ribosome, distinguished by the presence or absence of the intersubunit rotation, overview. GTP hydrolysis cannot proceed with EF-G bound to the unrotated form of the ribosome. Contacts between EF-G, protein S12, and helices 43 and 44 of 23S ribosomal RNA; physiological function (GTP hydrolysis in mRNA-tRNA translocation is catalyzed by elongation factor G, EF-G. GTP hydrolysis cannot proceed with EF-G bound to the unrotated form of the ribosome)
Localisation: ribosome
Variants: H91A (the mutant of EF-G renders the enzyme impaired in GTP hydrolysis and thereby stabilizes it on the ribosome)
pH optimum: 7.5 (assay at)
Temperature optimum: 37 °C (assay at)
Names used: EF-G; elongation factor G; GTPase; guanosine triphosphatase

Sprink, T.; Ramrath, D.J.; Yamamoto, H.; Yamamoto, K.; Loerke, J.; Ismer, J.; Hildebrand, P.W.; Scheerer, P.; Buerger, J.; Mielke, T.; Spahn, C.M. Structures of ribosome-bound initiation factor 2 reveal the mechanism of subunit association (2016), Sci. Adv., 2, e1501502 .
Organisms: Escherichia coli
Protein: infB (P0A705)
Natural substrates and products: GTP + H2O -> GDP + phosphate
Substrates and products: formation of the 70S-fMet-tRNAi Met-IF2-GDPNP complex. 70S ribosomes are isolated from Escherichia coli strain CAN20, recombinant His-tagged IF2 enzyme, non-hydrolyzable GTP analogue GDPNP
Metals and ions: Mg2+ (required)
Function: high-resolution structure for the key initiation trGTPase, initiation factor 2 (IF2), complexed with a nonhydrolyzable guanosine triphosphate analogue and initiator fMet-tRNAi Met in the context of the Escherichia coli ribosome to 3.7 A resolution using cryo-electron microscopy. Analysis of the intrinsic conformational modes of the 70S initiation complex (IC), establishing the mutual interplay of IF2 and initator transfer RNA (tRNA) with the ribsosome, mechanism of the final steps of translation initiation, overview. IF2-induced subunit joining of the 30S IC with the 50S subunit occurs in a rotated conformation and leads to the formation of the 70S-IC I. The initiator tRNA is positioned in the P/ei state through interactions with the L1 stalk and domain IV of IF2. Partial back rotation and unswiveling facilitate the P/pi state of initiator tRNA and reorient the G-domain of IF2 to trigger GTP hydrolysis. To reach the elongation-competent 70S complex, the 30S subunit completes back rotation, IF2-GDP dissociates, and the initiator tRNA completes the partial reverse translocation on the 50S subunit to reach the P/P-site state
Localisation: ribosome
Cloning: recombinant expression of His-tagged IF2 in Escherichia coli using the T5 expression system
Purification: recombinant His-tagged IF2 from Escherichia coli by affinity chromatography and ion exchange chromatography
Names used: IF-2; IF2; initiation factor 2; ribosome-bound initiation factor 2; translational guanosine triphosphatase; trGTPase

Koripella, R.K.; Holm, M.; Dourado, D.; Mandava, C.S.; Flores, S.; Sanyal, S. A conserved histidine in switch-II of EF-G moderates release of inorganic phosphate (2015), Sci. Rep., 5, 12970 .
Organisms: Escherichia coli
Protein: fusA (P0A6M8)
Natural substrates and products: GTP + H2O -> GDP + phosphate
Metals and ions: Mg2+ (required for catalysis)
Activators (+): GTP hydrolysis by EF-G gets strongly stimulated by the ribosome
KM: 0.0081 mM for GTP (in presence of 70S ribosome, H91E, pH 7.5, 37°C); 0.0082 mM for GTP (in presence of 70S ribosome, wild-type enzyme, pH 7.5, 37°C); 0.0085 mM for GTP (in presence of 70S ribosome, F94L, pH 7.5, 37°C); 0.0106 mM for GTP (in presence of 70S ribosome, H91A, pH 7.5, 37°C); 0.0134 mM for GTP (in presence of 70S ribosome, H91Q, pH 7.5, 37°C); 0.0143 mM for GTP (in presence of 70S ribosome, H91R, pH 7.5, 37°C)
kcat: 1.9 s-1 for GTP (in presence of 70S ribosome, H91E, pH 7.5, 37°C); 2-8 s-1 for GTP (in presence of 70S ribosome, H91A, pH 7.5, 37°C); 27 s-1 for GTP (in presence of 70S ribosome, H91R, pH 7.5, 37°C); 170 s-1 for GTP (in presence of 70S ribosome, F94L, pH 7.5, 37°C); 174 s-1 for GTP (in presence of 70S ribosome, H91Q, pH 7.5, 37°C); 202 s-1 for GTP (in presence of 70S ribosome, wild-type enzyme, pH 7.5, 37°C)
Function: evolution (elongation factor G (EF-G) belongs to the subfamily of translational G-proteins in the GTPase superfamily. All G-proteins share a nucleotide binding G domain, which contains distinct and highly conserved elements (G1-G5). The G3 sequence motif, switch II, is highly flexible and contains a DXXG sequence); malfunction (intrinsic GTP hydrolysis by EF-G is unaffected by the H91 and F94 mutations. H91 mutated EF-Gs show different degrees of defect in ribosome-stimulated GTP hydrolysis. H91 mutants show larger defects in Pi release than in GTP hydrolysis); a conserved histidine in switch-II of EF-G moderates release of inorganic phosphate. EF-G possesses a conserved histidine 91 at the apex of switch-II, which is implicated in GTPase activation and GTP hydrolysis, H91 facilitates phosphate release. In crystal structures of the ribosome bound EF-G-GTP a tight coupling between H91 and the gamma-phosphate of GTP can be seen. Following GTP hydrolysis, H91 flips about 140° in the opposite direction, probably with phosphate still coupled to it, promoting phosphate to detach from GDP and reach the inter-domain space of EF-G, which constitutes an exit path for the phosphate, molecular dynamics simulations, overview. Mg2+ ion plays a vital role in the process; physiological function (elongation factor G (EF-G) is a translational GTPase responsible for tRNA-mRNA translocation)
Localisation: ribosome
Variants: F94L (site-directed mutagenesis, the mutant shows GTP hydrolysis kinetics similar to the wild-type); H91A (site-directed mutagenesis, the mutant shows defective ribosome associated GTP hydrolysis and inorganic phosphate release); H91E (site-directed mutagenesis, the mutant shows defective ribosome associated GTP hydrolysis and inorganic phosphate release); H91Q (site-directed mutagenesis, the mutant is defective in inorganic phosphate release); H91R (site-directed mutagenesis, the mutant shows defective ribosome associated GTP hydrolysis and inorganic phosphate release); intrinsic GTP hydrolysis by EF-G is unaffected by the H91 and F94 mutations. H91 mutated EF-Gs show different degrees of defect in ribosome-stimulated GTP hydrolysis. H91 mutants show larger defects in Pi release than in GTP hydrolysis
pH optimum: 7.5 (assay at)
Temperature optimum: 37 °C (assay at)
Names used: EF-G; elongation factor G; translational GTPase